Type: protein
Organism: Homo sapiens

Targets:
1. [this protein] down-regulates CLOCK/BMAL1 (complex) (indirect). PMID 19299583
2. [this protein] up-regulates the quantity of NAD(1-) (small molecule) by chemical modification. PMID 12555668

Regulator: NAMPT
Identifier: P43490
Protein name: Nicotinamide phosphoribosyltransferase